Estradiol
Tetraodon, Comparative Toxicogenomics Database, MeSH D004958

Interactions in context:
- Estradiol binds to and results in increased activity of NR1I2 protein (PMID 21291553)
